Rv1255c regulon
Mycobacterium tuberculosis H37Rv, Abasy Atlas

Regulator gene: HTH-type transcriptional regulator

Activated targets (3):
- moeW, molybdopterin biosynthesis protein MoeW: weak evidence
- Rv0455c, hypothetical protein: weak evidence
- aldA, aldehyde dehydrogenase AldA: weak evidence

Repressed targets (6):
- Rv0634c, glyoxalase II: weak evidence
- Rv2638, hypothetical protein: weak evidence
- Rv0950c, hypothetical protein: weak evidence
- Rv2300c, metallo-hydrolase: weak evidence
- cyp130, cytochrome P450 Cyp130: weak evidence
- Rv3706c, proline-rich protein: weak evidence

Targets with no stated sign (19):
- cut2, cutinase: weak evidence
- ald, L-alanine dehydrogenase: weak evidence
- fabD, malonyl CoA-acyl carrier protein transacylase: weak evidence
- Rv3064c, integral membrane protein: weak evidence
- umaA, mycolic acid synthase UmaA: weak evidence
- Rv0634A, hypothetical protein: weak evidence
- Rv2779c, Lrp/AsnC family transcriptional regulator: weak evidence
- Rv0892, monooxygenase: weak evidence
- lprO, lipoprotein LprO: weak evidence
- inhA, NADH-dependent enoyl-[ACP] reductase: weak evidence
- Rv1354c, hypothetical protein: weak evidence
- Rv1672c, integral membrane transport protein: weak evidence
- mmr, multidrug resistance protein Mmr: weak evidence
- Rv1776c, transcriptional regulator: weak evidence
- alkB, transmembrane alkane 1-monooxygenase AlkB: weak evidence
- rpmE, 50S ribosomal protein L31: weak evidence
- wag31, cell wall synthesis protein Wag31: weak evidence
- Rv0891c, hypothetical protein: weak evidence
- cyp144, cytochrome P450 Cyp144: weak evidence
